Gm10796 (MGI:MGI:3642765)
Organism: Mus musculus
Type: Gene Ontology causal activity model

Annotated activities:
- Gm10796 acts causally upstream of or within response to bacterium [PMID 23012479]